Left side:
- L-tryptophyl-tRNA(Trp): GENERIC:9705; reactive part 3'-(L-tryptophyl)adenylyl group (CHEBI:78535)
- L-arginyl-tRNA(Arg): GENERIC:9673; reactive part 3'-(L-arginyl)adenylyl group (CHEBI:78513)
Right side:
- cyclo(L-arginyl-L-tryptophyl) [cyclo(L-arginyl-L-tryptophyl)(+1)]: CHEBI:231323; formula C17H23N6O2, charge 1; SMILES NC(=[NH2+])NCCC[C@@H]1NC(=O)[C@H](Cc2c[nH]c3ccccc23)NC1=O
- tRNA(Trp): GENERIC:9671; reactive part AMP 3'-end residue (CHEBI:78442)
- tRNA(Arg): GENERIC:9658; reactive part AMP 3'-end residue (CHEBI:78442)
- H(+) [hydron]: CHEBI:15378; formula H, charge 1; SMILES [H+]
Reaction SMILES (left to right): *P(=O)([O-])OC[C@H]1O[C@@H](N2C=NC3=C2N=CN=C3N)[C@H](O)[C@@H]1OC(=O)[C@@H](N)CC1=CNC2=C1C=CC=C2.*P(=O)([O-])OC[C@H]1O[C@@H](N2C=NC3=C2N=CN=C3N)[C@H](O)[C@@H]1OC(=O)[C@@H]([NH3+])CCCNC(N)=[NH2+]>>NC(=[NH2+])NCCC[C@@H]1NC(=O)[C@H](CC2=CNC3=C2C=CC=C3)NC1=O.*P(=O)([O-])OC[C@H]1O[C@@H](N2C=NC3=C(N)N=CN=C32)[C@H](O)[C@@H]1O.*P(=O)([O-])OC[C@H]1O[C@@H](N2C=NC3=C(N)N=CN=C32)[C@H](O)[C@@H]1O.[H+]
Status: approved, chemically balanced.

Enzymes curated in Swiss-Prot (2 proteins, 2 organisms):
- Aspergillus nomiae (Aspergillus nomius): anoA, Arginine-containing cyclodipeptide synthase anoA (P9WEK0; physiological direction left-to-right; experimental; PMID:36702957)
- Aspergillus versicolor: avaA, Arginine-containing cyclodipeptide synthase avaA (P9WEJ7; physiological direction left-to-right; experimental; PMID:36702957)

Literature: PMID:36702957

These participants make up RHEA:80411: L-tryptophyl-tRNA(Trp) + L-arginyl-tRNA(Arg) = cyclo(L-arginyl-L-tryptophyl) + tRNA(Trp) + tRNA(Arg) + H(+)
